Reaction: a factor V (MNXM11540) + H2O (WATER) = a factor Va (MNXM8599)
Not balanced or not checked.
Compounds:
- a factor V (MNXM11540; metacycM:Factor-V)
- H2O (WATER; mnx:WATER), H2O, charge 0, SMILES [H]O[H]
- a factor Va (MNXM8599; metacycM:Factor-Va), C4H4N2O3*4, charge 0, SMILES [*]N[C@@H]([*])C(=O)N[C@@H]([*])C(=O)O[*]

The same reaction in each source database:
- MetaCyc: H2O + a factor V => a factor Va
- ModelSEED: H2O + Factor-V = Factor-Va

Names: snake venom factor V activator
EC numbers: 3.4.21.95 (snake venom factor V activator)
Source identifiers: MetaCyc 3.4.21.95-RXN, ModelSEED rxn40692
MetaNetX MNXR115505
